Skap2: innate immunity interactions
Curated in InnateDB. Organism: Mus musculus.

Skap2 interacts with Tal1 (physical association; Skap2 dna). chromatin immunoprecipitation assay, hematopoietic progenitor cell, hematopoietic cell line, PMID 19346495
Stat4 interacts with Skap2 (transcriptional regulation; Skap2 dna). chromatin immunoprecipitation array, CD4-positive helper T cell, PMID 19710469